ccr9a (ZFIN:ZDB-GENE-060130-125)
GO-CAM causal activity model. Organism: Danio rerio.

Annotated activities:
- ccr9a acts causally upstream of or within lymphoid lineage cell migration into thymus [mutant phenotype: PMID 26300447]